# two-component sensor PprA two-component sensor PprA (pprA, PA4293); also called pprA

Organism: Pseudomonas aeruginosa PAO1
Location: Cytoplasmic Membrane
General function: signal transduction, phosphorylation
Specific function: signal transducer activity, protein binding, transferase activity, transferring phosphorus-containing groups, phosphorelay sensor kinase activity